# NECTIN2 interactions
KEGG network element N01950, Homo sapiens
Type: Reference

Definition
(NECTIN2/3,PVRIG,TIGIT,DNAM1) == NECTIN2 -> AFDN

Steps
1) (NECTIN2/3,PVRIG,TIGIT,DNAM1) (((NECTIN2, NECTIN3), PVRIG, TIGIT, CD226)) forms a complex with NECTIN2.
2) NECTIN2 activates AFDN.

Genes
* NECTIN2; nectin cell adhesion molecule 2 (GeneID 5819)
* NECTIN3; nectin cell adhesion molecule 3 (GeneID 25945)
* PVRIG; PVR related immunoglobulin domain containing (GeneID 79037)
* TIGIT; T cell immunoreceptor with Ig and ITIM domains (GeneID 201633)
* CD226; CD226 molecule (GeneID 10666)
* AFDN; afadin, adherens junction formation factor (GeneID 4301)

Network maps
* IgSF CAM signaling (nt06546)

Pathways
* IGSF CAM signaling (hsa04517)

References
* Hermans D et al. Nectins and Nectin-like molecules drive vascular development and barrier function. Angiogenesis 26:349-362 (2023) doi:10.1007/s10456-023-09871-y
* Hermans D et al. Nectin Family Ligands Trigger Immune Effector Functions in Health and Autoimmunity. Biology (Basel) 12:biology12030452 (2023) doi:10.3390/biology12030452
